SLC6A6 mediates taurine import in cell and mitochondrion (Human).
GO-CAM causal activity model. Organism: Homo sapiens.
Gene products: PRKACA, SLC6A6

Activities in causal order:
1. cAMP-dependent protein kinase activity, enabled by PRKACA [direct assay: PMID 41652173]
   input: SLC6A6 [PMID 41652173]
   occurs in: cytoplasm [PMID 21085490]
   part of: positive regulation of protein localization to plasma membrane [PMID 41652173]
   directly negatively regulates (-) step 2 (SLC6A6 taurine:sodium symporter activity) [direct assay: PMID 41652173]
   directly positively regulates (+) step 3 (SLC6A6 taurine:sodium symporter activity) [direct assay: PMID 41652173]
2. taurine:sodium symporter activity, enabled by SLC6A6 [direct assay: PMID 41652173]
   taurine zwitterion (located in mitochondrial intermembrane space) + sodium(1+) (located in mitochondrial intermembrane space) => taurine zwitterion (located in mitochondrial matrix) + sodium(1+) (located in mitochondrial matrix) [PMID 41652173]
   occurs in: mitochondrial inner membrane [PMID 41652173]
   part of: positive regulation of mitochondrial translation [PMID 41652173]
3. taurine:sodium symporter activity, enabled by SLC6A6 [direct assay: PMID 40108449]
   taurine zwitterion (located in extracellular region) + sodium(1+) (located in extracellular region) => taurine zwitterion (located in cytosol) + sodium(1+) (located in cytosol) [PMID 40108449]
   occurs in: plasma membrane [PMID 41652173]
   part of: negative regulation of cellular senescence [GO_REF:0000024]